A KEGG ortholog group

Reactions catalysed
Ethylbenzene + H2O + Acceptor <=> (S)-1-Phenylethanol + Reduced acceptor (R05745)

Pathways
Ethylbenzene degradation (map00642)
Metabolic pathways (map01100)
Microbial metabolism in diverse environments (map01120)
Degradation of aromatic compounds (map01220)

Functional classification
KEGG Orthology (KO) > Brite Hierarchies > Protein families: signaling and cellular processes > Transporters
Enzymes > 1. Oxidoreductases > 1.17  Acting on CH or CH2 groups > 1.17.99  With unknown physiological acceptors > 1.17.99.2  ethylbenzene hydroxylase
Transporters > Other transporters > Transmembrane electron carriers

Name of this ortholog: ethylbenzene hydroxylase subunit alpha
KEGG ortholog K10700
Symbol: ebdA
EC: 1.17.99.2

Cross-references
GO: 0018693
TC: 5.A.3.9

References
Johnson HA et al. Isolation and characterization of anaerobic ethylbenzene dehydrogenase, a novel Mo-Fe-S enzyme. J Bacteriol 183:4536-42 (2001) doi:10.1128/JB.183.15.4536-4542.2001
